MNXR121833: RXN-6002.c.metaexp.NADP_NADPH

Reaction: (S)-malate + 2 H(+) + NADPH = (3R)-3-hydroxy-4-oxobutanoate + NADP(+) + H2O
Mass and charge balanced.
EC numbers: 1.2.1.4 (aldehyde dehydrogenase (NADP(+))); 1.2.1.5 (aldehyde dehydrogenase [NAD(P)(+)])

The same reaction in each source database:
- MetaCyc RXN-6002: L-malic semialdehyde + NADP+ + H2O => (S)-malate + NADPH + 2 H+
- ModelSEED rxn37261 (RXN-6002.c.metaexp.NADP_NADPH): H2O + NADP + D,L-malic semialdehyde = NADPH + 2 H+ + L-Malate
- ModelSEED rxn44547: H2O + NADP + (3R)-3-hydroxy-4-oxobutanoate = NADPH + 2 H+ + L-Malate
